# PLPP6
Organism: Homo sapiens
Identifier: Q8IY26
Protein name: Polyisoprenoid diphosphate/phosphate phosphohydrolase PLPP6

Regulation collected from pathway and interaction resources:
1. CALM2 (Calmodulin-2) acts on PLPP6 [CellTalkDB, Fantom5, iTALK; PMID 32196115]
2. Signalling regulators without a cited paper, each acts on PLPP6: CALM1, CALM3 [Fantom5, iTALK]
3. FOXP3 (Forkhead box protein P3) regulates transcription of PLPP6 [HTRIdb; PMID 20554955]

Intercellular roles and location: intracellular, receptor, transmembrane